A human signalling or metabolic network element (an asterisk marks a variant)

Definition
P -> TNFAIP3 -| (TRAF6+TAK1+TAB2)

Steps
(1) P activates TNFAIP3.
(2) TNFAIP3 inhibits (TRAF6+TAK1+TAB2) (TRAF6+MAP3K7+TAB2).

Perturbants
K19377 (P)  P; Morbillivirus phosphoprotein

Genes
TNFAIP3; TNF alpha induced protein 3 (GeneID 7128)
TRAF6; TNF receptor associated factor 6 (GeneID 7189)
MAP3K7; mitogen-activated protein kinase kinase kinase 7 (GeneID 6885)
TAB2; TGF-beta activated kinase 1 (MAP3K7) binding protein 2 (GeneID 23118)

Name of this network: MV P to TLR2/4-NFKB signaling pathway
KEGG network element N00692, Homo sapiens
Type: Pathogen

Network maps
TLR signaling (nt06517)
Measles virus (MV) (nt06169)

Pathways
Measles (hsa05162)

Diseases
Measles (H00394)

References
Gerlier D and Valentin H. Measles virus interaction with host cells and impact on innate immunity. Curr Top Microbiol Immunol 329:163-91 (2009) doi:10.1007/978-3-540-70523-9_8
Yokota S et al. Measles virus P protein suppresses Toll-like receptor signal through up-regulation of ubiquitin-modifying enzyme A20. FASEB J 22:74-83 (2008) doi:10.1096/fj.07-8976com
